MNXR134015: reaction in the MetaNetX namespace

Reaction: succinyl-CoA + D-threonine = N-Succinyl-D-threonine + CoA
Not balanced or not checked.
Compounds:
- succinyl-CoA (MNXM1104774; chebi:57292), C25H35N7O19P3S, charge -5, SMILES CC(C)(COP(=O)([O-])OP(=O)([O-])OC[C@H]1O[C@@H](N2C=NC3=C2N=CN=C3N)[C@H](O)[C@@H]1OP(=O)([O-])[O-])[C@@H](O)C(=O)NCCC(=O)NCCSC(=O)CCC(=O)[O-]
- D-threonine (MNXM2514; chebi:57757), C4H9NO3, charge 0, SMILES C[C@H](O)[C@@H]([NH3+])C(=O)[O-]
- N-Succinyl-D-threonine (MNXM168599; sabiorkM:24618)
- CoA (MNXM727276; chebi:57287), C21H32N7O16P3S, charge -4, SMILES CC(C)(COP(=O)([O-])OP(=O)([O-])OC[C@H]1O[C@@H](N2C=NC3=C2N=CN=C3N)[C@H](O)[C@@H]1OP(=O)([O-])[O-])[C@@H](O)C(=O)NCCC(=O)NCCS
EC numbers: 2.3.1

The same reaction in each source database:
- SABIO-RK 9804: Succinyl-CoA + D-Threonine = Coenzyme A + N-Succinyl-D-threonine
